UMP biosynthesis via de novo pathway in Deinococcus radiodurans (strain ATCC 13939 / DSM 20539 / JCM 16871 / CCUG 27074 / LMG 4051 / NBRC 15346 / NCIMB 9279 / VKM B-1422 / R1)

Class: Pyrimidine metabolism

Sub-pathway: (S)-dihydroorotate from bicarbonate
Step 1 of 3: Carbamoyl phosphate synthase small chain, gene carA (DR_0684), UniProt Q9RWI4, EC 6.3.5.5
  hydrogencarbonate + L-glutamine + 2 ATP + H2O = carbamoyl phosphate + L-glutamate + 2 ADP + phosphate + 2 H(+) [RHEA:18633]
  L-glutamine + H2O = L-glutamate + NH4(+) [RHEA:15889]
  Function: Small subunit of the glutamine-dependent carbamoyl phosphate synthetase (CPSase). CPSase catalyzes the formation of carbamoyl phosphate from the ammonia moiety of glutamine, carbonate, and phosphate donated by ATP, constituting the first step of 2 biosynthetic pathways, one leading to arginine and/or urea and the other to pyrimidine nucleotides. The small subunit (glutamine amidotransferase) binds and cleaves glutamine to supply the large subunit with the substrate ammonia.
  Evidence for the pathway: by sequence model
Step 1 of 3: Carbamoyl phosphate synthase large chain, gene carB (DR_0668), UniProt Q9RWK0, EC 6.3.4.16, 6.3.5.5
  hydrogencarbonate + L-glutamine + 2 ATP + H2O = carbamoyl phosphate + L-glutamate + 2 ADP + phosphate + 2 H(+) [RHEA:18633]
  hydrogencarbonate + NH4(+) + 2 ATP = carbamoyl phosphate + 2 ADP + phosphate + 2 H(+) [RHEA:18029]
  Cofactors: Mg(2+), Mn(2+)
  Function: Large subunit of the glutamine-dependent carbamoyl phosphate synthetase (CPSase). CPSase catalyzes the formation of carbamoyl phosphate from the ammonia moiety of glutamine, carbonate, and phosphate donated by ATP, constituting the first step of 2 biosynthetic pathways, one leading to arginine and/or urea and the other to pyrimidine nucleotides. The large subunit (synthetase) binds the substrates ammonia (free or transferred from glutamine from the small subunit), hydrogencarbonate and ATP and carries out an ATP-coupled ligase reaction, activating hydrogencarbonate by forming carboxy phosphate which reacts with ammonia to form carbamoyl phosphate.
  Evidence for the pathway: by sequence model
Step 2 of 3: Aspartate carbamoyltransferase catalytic subunit, gene pyrB (DR_1109), UniProt Q9RVC0, EC 2.1.3.2
  carbamoyl phosphate + L-aspartate = N-carbamoyl-L-aspartate + phosphate + H(+) [RHEA:20013]
  Evidence for the pathway: by sequence model
Step 3 of 3: Dihydroorotase, gene pyrC (DR_1106), UniProt Q9RVC3, EC 3.5.2.3
  (S)-dihydroorotate + H2O = N-carbamoyl-L-aspartate + H(+) [RHEA:24296]
  Cofactors: Zn(2+)
  Function: Catalyzes the reversible cyclization of carbamoyl aspartate to dihydroorotate.
  Evidence for the pathway: by sequence model

Sub-pathway: orotate from (S)-dihydroorotate (quinone route)
Step 1 of 1: Dihydroorotate dehydrogenase (quinone), gene pyrD (DR_0501), UniProt Q9RX14, EC 1.3.5.2
  (S)-dihydroorotate + a quinone = orotate + a quinol [RHEA:30187]
  Cofactors: FMN
  Location: Cell membrane; Peripheral membrane protein
  Function: Catalyzes the conversion of dihydroorotate to orotate with quinone as electron acceptor.

Sub-pathway: UMP from orotate
Step 1 of 2: Orotate phosphoribosyltransferase, gene pyrE (DR_0447), UniProt Q9RX68, EC 2.4.2.10
  orotidine 5'-phosphate + diphosphate = orotate + 5-phospho-alpha-D-ribose 1-diphosphate [RHEA:10380]
  Cofactors: Mg(2+)
  Evidence for the pathway: by sequence model
Step 2 of 2: Orotidine 5'-phosphate decarboxylase, gene pyrF (DR_2200), UniProt Q9RSC5, EC 4.1.1.23
  orotidine 5'-phosphate + H(+) = UMP + CO2 [RHEA:11596]
